Compound: Ritipenem acoxil hydrate
KEGG compound C14295
Also called: Penemac; FC/TA-891

[Properties]
  Formula: C13H16N2O8S. H2O
  Exact mass: 378.0733
  Mol weight: 378.355

[Comment]
  Same as: D09849

[Cross-references]
  PubChem: 17395295
  ChEBI: 34951
  NIKKAJI: J1.452.255G
